Compound: Zaluzanin C
KEGG compound C09606

Properties:
* Formula: C15H18O3
* Exact mass: 246.1256
* Mol weight: 246.30

Classification:
* Phytochemical compounds > Terpenoids > Sesquiterpenoids (C15) > Guaianolide

Cross-references:
* CAS: 16838-87-2
* PubChem: 11797
* KNApSAcK: C00003397
* NIKKAJI: J14.016C
